phosphorylase kinase alpha/beta subunit
KEGG ortholog K07190
Symbol: PHKA_B

[Pathways]
  Calcium signaling pathway (map04020)
  Insulin signaling pathway (map04910)
  Glucagon signaling pathway (map04922)

[Diseases]
  Glycogen storage disease (H00069)
  Hepatic glycogen storage disease (H01760)
  Muscle glycogen storage disease (H01762)
  Glycogen storage disease type IX (H01948)

[Genes in model organisms]
  Homo sapiens (human): PHKA1, PHKA2, PHKB
  Mus musculus (house mouse): Phkb, Phka2, Phka1
  Drosophila melanogaster (fruit fly): CG7766, CG8475
  Caenorhabditis elegans (nematode): C14B9.8, Y67D8A.2
  Rattus norvegicus (rat): Phkb, Phka1, Phka2
  Danio rerio (zebrafish): phka2, phkb, phka1a

[Cross-references]
  GO: 0008607

[References]
  Wullrich-Schmoll A and Kilimann MW. Structure of the human gene encoding the phosphorylase kinase beta subunit (PHKB). Eur J Biochem 238:374-80 (1996) PMID:8681948
